Pathway figure: Wnt signaling is a complex pathway, believed to be involved in the regulation of divergent processes, including the maintenance of pluripotency and commitment to differentiation
Paper: PERSPECTIVE: SMALL MOLECULES AND STEM CELLS; POTENCY AND LINEAGE COMMITMENT: THE NEW QUEST FOR THE FOUNTAIN OF YOUTH. Agnès I. Lukaszewicz, et al. J Med Chem. ;53(9):3439-3453. PMC2865574, F3
Text mining of the figure suggests these Homo sapiens genes: CTNNB1, CCND1, S100A4, AXIN2

Caption: Wnt signaling is a complex pathway, believed to be involved in the regulation of divergent processes, including the maintenance of pluripotency and commitment to differentiation. To resolve these divergent responses to activation of Wnt/β-catenin signaling, we have developed a model in which β-catenin/CBP-mediated transcription is critical for the maintenance of potency, whereas a switch to β-catenin/p300-mediated transcription is the first critical step to initiate differentiation. Hence the balance between CBP and p300-mediated β-catenin transcription regulates the balance between maintenance of potency and the initiation of commitment to differentiate. The interaction of β-catenin with either CBP or p300 can be modulated by two small molecules, respectively ICG-001 and IQ-1, identified in our laboratory. As a consequence, these small molecules regulate Wnt signaling pathway outcomes.
